Reaction: Hydrogen selenide + N-Acetyl-D-galactosamine <=> 1-Methylseleno-N-acetyl-D-galactosamine
KEGG reaction R13281

Equation
Hydrogen selenide + N-Acetyl-D-galactosamine <=> 1-Methylseleno-N-acetyl-D-galactosamine

Compounds
N-Acetyl-D-galactosamine (C01132, C8H15NO6)
Hydrogen selenide (C01528, H2Se)
1-Methylseleno-N-acetyl-D-galactosamine (C18893, C9H17NO5Se)

Comment
unclear reaction
multi-step reaction

References
Weekley CM and Harris HH. Which form is that? The importance of selenium speciation and metabolism in the  prevention and treatment of disease. Chem Soc Rev 42:8870-94 (2013) PMID:24030774
